One subsystem of Larocque2014 - Metabolic reconstruction of Clostridium difficile pathogenic strain 630 (iMLTC806cdf) (BioModels MODEL1409240004), a genome-scale metabolic model of Clostridioides difficile 630: 11 reactions.

1. hydroxypyruvate isomerase, EC 5.3.1.22
   tartronate semialdehyde <=> hydroxypyruvate  (cytosol)

2. L-Serine:glyoxylate aminotransferase, EC 2.6.1.45
   L-serine + glyoxylate <=> glycine + hydroxypyruvate  (cytosol)

3. glycine cleavage, EC 2.1.2.10
   NAD+ + tetrahydrofolate + glycine => CO2 + NADH + H+ + 5,10-methylenetetrahydrofolate + ammonia  (cytosol)

4. (3R)-3-Hydroxybutanoyl-CoA hydro-lyase, EC 4.2.1.55
   (R)-3-Hydroxybutanoyl-CoA <=> H2O + crotonoyl-CoA  (cytosol)

5. Glycolaldehyde dehydrogenase, EC 1.2.1.21
   H2O + NAD+ + glycolaldehyde => NADH + H+ + glycolate  (cytosol)

6. glycolate fermentation
   H+ + 6 glycolate => 4 H2O + 2 CO2 + acetate + 2 succinate  (cytosol)

7. D-glycerate:NAD+ oxidoreductase, EC 1.1.1.60
   NADH + H+ + tartronate semialdehyde <=> NAD+ + D-glycerate  (cytosol)

8. 2-hydroxy-3-oxopropionate reductase, EC 1.1.1.60
   H+ + NADPH + tartronate semialdehyde <=> NADP+ + D-glycerate  (cytosol)

9. glycine oxidase, EC 1.4.3.19
   H2O + 2-iminoacetate => ammonia + glyoxylate  (cytosol)

10. 10-formyltetrahydrofolate aminohydrolase, EC 3.5.1.10
   H2O + 10-formyl-tetrahydrofolate => tetrahydrofolate + formate  (cytosol)

11. formate dehydrogenase, EC 1.2.1.2
   NAD+ + formate => CO2 + NADH + H+  (cytosol)

Subsystem: Glyoxylate and dicarboxylate metabolism